Pathway: gluconeogenesis
Organism: Chlamydia trachomatis serovar L2b (strain UCH-1/proctitis)

Class: Carbohydrate biosynthesis

Member: Glucose-6-phosphate isomerase, gene pgi (CTLon_0630), UniProt B0BC12, EC 5.3.1.9
  alpha-D-glucose 6-phosphate = beta-D-fructose 6-phosphate [RHEA:11816]
  Location: Cytoplasm
  Function: Catalyzes the reversible isomerization of glucose-6-phosphate to fructose-6-phosphate.
  Evidence for the pathway: by sequence model
Member: Triosephosphate isomerase, gene tpiA (CTLon_0578), UniProt B0BBW0, EC 5.3.1.1
  D-glyceraldehyde 3-phosphate = dihydroxyacetone phosphate [RHEA:18585]
  Location: Cytoplasm
  Function: Involved in the gluconeogenesis. Catalyzes stereospecifically the conversion of dihydroxyacetone phosphate (DHAP) to D-glyceraldehyde-3-phosphate (G3P).
  Evidence for the pathway: by sequence model
